ALO1 (SGD:S000004551)
GO-CAM causal activity model. Organism: Saccharomyces cerevisiae S288C.

Annotated activities:
- ALO1 has D-arabinono-1,4-lactone oxidase activity [direct assay: PMID 10094636]
- ALO1 acts in cellular response to oxidative stress [mutant phenotype: PMID 10094636]
- ALO1 acts causally upstream of or within mitochondrion inheritance (part of cellular response to oxidative stress) [genetic interaction, mutant phenotype: PMID 39775849]
- ALO1 acts in dehydro-D-arabinono-1,4-lactone biosynthetic process [mutant phenotype: PMID 10094636]
- ALO1 has myosin V binding [physical interaction: PMID 39775849]
Other statements:
- ALO1 (located in cytoplasmic side of mitochondrial outer membrane) [direct assay: PMID 39775849]
- ALO1 (located in mitochondrial outer membrane) [high throughput direct assay: PMID 16407407]
- ALO1 (located in mitochondrion) [high throughput direct assay: PMID 14576278]